Organism: Clostridium novyi NT
Source: RegPrecise 3
Regulator type: RNA regulatory element
Size: 1 genes in 1 operons
Method: comparative genomics reconstruction; positions are relative to the first gene's start codon

Regulated operons:
Operon valS
  Element: TAAAAACAGAGAAAA... at -282 (score 107.6)
  valS (NT01CX_1727): Valyl-tRNA synthetase (EC 6.1.1.9)

Regulon: T-box(Val) regulon
Biological process: Amino acid metabolism
Effector: Val-tRNA
Regulator family: RF00230
Regulog: T-box(Val) - Clostridiaceae
